An enzyme

Reaction:
* ATP + [TtuB sulfur-carrier protein]-Gly-NH-CH2-C(O)SH + 5-methyluracil54 in tRNA + H2O = AMP + diphosphate + 5-methyl-2-thiouracil54 in tRNA + [TtuB sulfur-carrier protein]-Gly-Gly

Substrates:
* ATP; [TtuB sulfur-carrier protein]-Gly-NH-CH2-C(O)SH; 5-methyluracil54 in tRNA; H2O

Products:
* AMP; diphosphate; 5-methyl-2-thiouracil54 in tRNA; [TtuB sulfur-carrier protein]-Gly-Gly

The enzyme described above: tRNA-5-methyluridine54 2-sulfurtransferase
EC 2.8.1.15
Class: Transferases > Transferring sulfur-containing groups > Sulfurtransferases
Systematic name: [TtuB sulfur-carrier protein]-Gly-NH-CH2-C(O)SH:tRNA (5-methyluridine54-2-O)-sulfurtransferase
Also called: TtuA

Comment:
* The enzyme, found in thermophilic bacteria and archaea, modifies the ribothymidine (5-methyluridine) residue at position 54 of tRNAs. Contains zinc and an [4Fe-4S] cluster. Some organisms, such as the archaeon Pyrococcus horikoshii, do not have a TtuB sulfur-carrier protein, and appear to use sulfide as the sulfur source.

Orthologs:
* tRNA-5-methyluridine54 2-sulfurtransferase (ttuA, K21947)

History:
* EC 2.8.1.15 created 2017

References:
* Shigi N et al. Identification of two tRNA thiolation genes required for cell growth at extremely high temperatures. J Biol Chem 281:14296-306 (2006) PMID:16547008
* Shigi N et al. Temperature-dependent biosynthesis of 2-thioribothymidine of Thermus thermophilus tRNA. J Biol Chem 281:2104-13 (2006) PMID:16317006
* Nakagawa H et al. Crystallographic and mutational studies on the tRNA thiouridine synthetase TtuA. Proteins 81:1232-44 (2013) PMID:23444054
* Chen M et al. Crystallographic study of the 2-thioribothymidine-synthetic complex TtuA-TtuB from Thermus thermophilus. Acta Crystallogr F Struct Biol Commun 72:777-781 (2016) PMID:27710943
